A mathematical model


Rules and equations
- d(x)/dt = 2 * r * y - (a * x * (1 - x / kappa) + d1 * x * x / kappa)
- d(y)/dt = a * x * (1 - x / kappa) - (r + d2) * y
- d2 = (-99 * a * d1 + a * r + d1 * r) / (a - d1)

Parameters
x = 1; y = 0; a = 0.03333 first order rate constant; d1 = 0.005 first order rate constant; r = 1 first order rate constant; kappa = 1

This is Yates2007_TcellHomeostasisProliferation (BioModels MODEL4028801312).

Publication: PMID 17518516

This a model from the article:
Understanding the slow depletion of memory CD4+ T cells in HIV infection.
Yates A, Stark J, Klein N, Antia R, Callard R. PLoS Med. 2007;4(5):e177. 17518516 ,
Abstract:
BACKGROUND: The asymptomatic phase of HIV infection is characterised by a slow decline of peripheral blood CD4(+) T cells. Why this decline is slow is not understood. One potential explanation is that the low average rate of homeostatic proliferation or immune activation dictates the pace of a "runaway" decline of memory CD4(+) T cells, in which activation drives infection, higher viral loads, more recruitment of cells into an activated state, and further infection events. We explore this hypothesis using mathematical models. METHODS AND FINDINGS: Using simple mathematical models of the dynamics of T cell homeostasis and proliferation, we find that this mechanism fails to explain the time scale of CD4(+) memory T cell loss. Instead it predicts the rapid attainment of a stable set point, so other mechanisms must be invoked to explain the slow decline in CD4(+) cells. CONCLUSIONS: A runaway cycle in which elevated CD4(+) T cell activation and proliferation drive HIV production and vice versa cannot explain the pace of depletion during chronic HIV infection. We summarize some alternative mechanisms by which the CD4(+) memory T cell homeostatic set point might slowly diminish. While none are mutually exclusive, the phenomenon of viral rebound, in which interruption of antiretroviral therapy causes a rapid return to pretreatment viral load and T cell counts, supports the model of virus adaptation as a major force driving depletion.
This model was taken from the CellML repository and automatically converted to SBML.
The original model was: Yates A, Stark J, Klein N, Antia R, Callard R. (2007) - version03
The original CellML model was created by:
Lloyd, Catherine, May
The University of Auckland
The Bioengineering Institute